Reaction: hexanedioyl-CoA + ADP + phosphate = hexanedioate + ATP + CoA
Mass and charge balanced.

The same reaction in each source database:
- MetaCyc: adipate + coenzyme A + ATP <=> adipoyl-CoA + ADP + phosphate

Names: succinate--CoA ligase (ADP-forming)
EC numbers: 6.2.1.5 (succinate--CoA ligase (ADP-forming))
Source identifiers: MetaCyc RXN-22974
MetaNetX MNXR199687
